MNXR205050: reaction in the MetaNetX namespace

Reaction: all-cis-7,10,13,16,19-docosapentaenoate [side 1] + H(+) [side 2] + ADP [side 2] + phosphate [side 2] = all-cis-7,10,13,16,19-docosapentaenoate [side 2] + ATP [side 2] + H2O [side 2]
Mass and charge balanced. Transport between compartments.

The same reaction in each source database:
- VMH HMR_0367: Water [cytosol] + ATP [cytosol] + clupanodonic acid [cytosol] => h [cytosol] + ADP [cytosol] + hydrogenphosphate [cytosol] + clupanodonic acid [extracellular]
